# Nicotinamide mononucleotide adenylyltransferase 3 (gene NMNAT3, UniProt Q96T66, HMDBP00336, locus 3q23); also called NMN adenylyltransferase 3, NaMN adenylyltransferase 3, Nicotinate-nucleotide adenylyltransferase 3, PNAT-3, Pyridine nucleotide adenylyltransferase 3

Organism: Homo sapiens
EC: 2.7.7.18, 2.7.7.1
Location: Mitochondrion
General function: Involved in nucleotidyltransferase activity
Specific function: Catalyzes the formation of NAD(+) from nicotinamide mononucleotide (NMN) and ATP. Can also use the deamidated form; nicotinic acid mononucleotide (NaMN) as substrate with the same efficiency. Can use triazofurin monophosphate (TrMP) as substrate. Can also use GTP and ITP as nucleotide donors. Also catalyzes the reverse reaction, i.e. the pyrophosphorolytic cleavage of NAD(+). For the pyrophosphorolytic activity, can use NAD (+), NADH, NAAD, nicotinic acid adenine dinucleotide phosphate (NHD), nicotinamide guanine dinucleotide (NGD) as substrates. Fails to cleave phosphorylated dinucleotides NADP(+), NADPH and NAADP(+). Protects against axonal degeneration following injury.
Domains: CTP_transf_2 (PF01467)

## Reactions
reaction R00137 (experimental data)
reaction R03005 (experimental data)

## Associated metabolites
NAD; Nicotinamide ribotide; Pyrophosphate; Adenosine triphosphate; Nicotinic acid mononucleotide; Nicotinic acid adenine dinucleotide; NADH; Phosphate; Delphinidin 3-rhamnoside 5-glucoside (PMID 17139284, 17016423)

## Pathways
NAD(+) biosynthesis; Nicotinate and nicotinamide metabolism (map00760)

## Gene Ontology
Biological process: NAD biosynthetic process; water-soluble vitamin metabolic process
Cellular component: mitochondrion; cytosol
Function: catalytic activity; nucleotidyltransferase activity; transferase activity, transferring phosphorus-containing groups; transferase activity
Molecular function: nicotinamide-nucleotide adenylyltransferase activity; nicotinate-nucleotide adenylyltransferase activity; ATP binding
Process: cofactor metabolic process; coenzyme biosynthetic process; pyridine nucleotide biosynthetic process; nicotinamide nucleotide biosynthetic process; metabolic process; nad biosynthetic process; coenzyme metabolic process; cellular metabolic process; biosynthetic process

## References
PMID 15489334, PMID 12574164, PMID 16118205, PMID 17402747